PPFIA3 mutation
KEGG variant 8541v1, Homo sapiens
Type: Loss of function
Gene: PPFIA3  liprin-alpha-3

Variations
* mutations; OmimVar: 603144

Networks
* IgSF CAM signaling (nt06546)

Diseases
* Paul-Chao neurodevelopmental syndrome (H02911)

References
* Paul MS et al. A syndromic neurodevelopmental disorder caused by rare variants in PPFIA3. Am J Hum Genet 111:96-118 (2024) doi:10.1016/j.ajhg.2023.12.004
